MNXR204272: reaction in the MetaNetX namespace

Reaction: Atorvastatin-acyl-glucuronide / G2 [side 1] = Atorvastatin-acyl-glucuronide / G2 [side 2]
Mass and charge balanced. Transport between compartments.
Compounds:
- Atorvastatin-acyl-glucuronide / G2 (MNXM744658; biggM:atvacylgluc), C39H43FN2O11, charge 0, SMILES CC(C)C1=C(C(=O)NC2=CC=CC=C2)C(C2=CC=CC=C2)=C(C2=CC=C(F)C=C2)N1CCC(O)CC(O)CC(=O)OC1OC(C(=O)O)C(O)C(O)C1O

The same reaction in each source database:
- VMH ATVACYLGLUCt: atorvastatin-acyl-glucuronide / G2 [extracellular] => atorvastatin-acyl-glucuronide / G2 [cytosol]
- VMH ATVACYLGLUCtex: atorvastatin-acyl-glucuronide / G2 [extracellular] => atorvastatin-acyl-glucuronide / G2 [periplasm]
